Dicamba: biotransformation pathway (enviPath, EAWAG-SOIL)

The route of aerobic degradation of dicamba in soil has been investigated in three acceptable studies (5 soil types) using uniformly 14C-ring labelled dicamba in concentrations ranging from 0.28-5 μg/g dry soil, corresponding to field application rates of approximately 360-6600 g/ha. All studies showed a rapid and extensive metabolism of dicamba in aerobic soil at 20º-23ºC. The proposed route of degradation of dicamba is via ester cleavage (O-methylation), a process which is microbially induced. Only one major metabolite, 3.6- dichlorosalicylic acid (DCSA) (max 14.4-58.8% of AR) has been detected in the studies. Following transformation of dicamba to DCSA, DCSA is rapidly metabolised in soil under standardised conditions, presumably via hydroxylation to 2,5-di-OH-dicamba (max 3.8 % AR). Small amounts of polar, secondary metabolites were produced, none of them exceeding 10% of the applied radioactivity. Analysis of soil bound 14C residues (max 5.5-22.1% of AR) revealed components associated with the humic acid, fulvic acid and humin fractions in soil. In the three acceptable studies the rate of aerobic degradation of dicamba was investigated in five soils which were characterised as sandy loam, loamy sands, silt loam and loam, covering a range of pH values (5.1-7.4) and an organic carbon content of 0.6-2.4% OC. The soils were incubated at 20-23ºC and a moisture content corresponding to 40% of WHC or 75% of field capacity (pF 2.5). In all experiments, dicamba and DCSA was degraded rapidly in the soil. Degradation half-lives (DT50) at 20 C for dicamba ranged from 2.1-8 days (geometric mean 4.4 days) and DT90 values at 20 C were in the range 7.0-26.9 days (geometric mean 14.6 days). The rate of aerobic degradation of DCSA, which was the only major metabolite identified was further examined. Degradation half-lives (DT50) for DCSA were in the range 1.7-12 days (geometric mean 4.8 days) while DT90 values were in the range 5.6-39 days (geometric mean 16.1 days) at 20 C.

Transformation steps:
1. COC1=C(C(=CC=C1Cl)Cl)C(=O)O => C1=C(C(=C(C(=C1)Cl)O)C(=O)O)Cl; rule bt0023-3854 SMIRKS [H][#6;A;!$([#6]=[#8]):3]!@-[#8:2]!@-[#6;!$([#6]=[#8]):1]>>[#6:1]-[#8:2].[#6;A:3]=O
2. COC1=C(C(=CC=C1Cl)Cl)C(=O)O => COC1=C(C=C(C(=C1C(=O)O)Cl)O)Cl; rule bt0012-4164 SMIRKS [H][c:1]1[c:8]([H])[c:4](!@-[#6:9])[c:5]([H])[c:6]([H])[c:7]1[H]>>[#6:9]!@-[c:4]1[c:5]([H])[c:6]([H])[c:7]([H])[c:1](-[#8]([H]))[c:8]1[H]
3. C1=C(C(=C(C(=C1)Cl)O)C(=O)O)Cl => C1=C(C(=C(C(=C1Cl)O)C(=O)O)Cl)O; rule bt0012-4164 SMIRKS [H][c:1]1[c:8]([H])[c:4](!@-[#6:9])[c:5]([H])[c:6]([H])[c:7]1[H]>>[#6:9]!@-[c:4]1[c:5]([H])[c:6]([H])[c:7]([H])[c:1](-[#8]([H]))[c:8]1[H]
4. COC1=C(C=C(C(=C1C(=O)O)Cl)O)Cl => C1=C(C(=C(C(=C1Cl)O)C(=O)O)Cl)O; rule bt0023-3854 SMIRKS [H][#6;A;!$([#6]=[#8]):3]!@-[#8:2]!@-[#6;!$([#6]=[#8]):1]>>[#6:1]-[#8:2].[#6;A:3]=O
5. C1=C(C(=C(C(=C1Cl)O)C(=O)O)Cl)O => CO2 (C(=O)=O)